NOMO2 (NODAL modulator 2)
Signalling relations curated in SPIKE. Organism: Homo sapiens.

- Interacts with: BAG6 (Y2H) [PMID 16169070]; EXOSC10 (Y2H) [PMID 15231747]; UBQLN4 (Y2H) [PMID 16713569]; TOM1L1 (Y2H) [PMID 16169070]